Mrpl45 (MGI:MGI:1914286)
Organism: Mus musculus
Type: Gene Ontology causal activity model

Other statements:
- Mrpl45 (located in mitochondrion) [high throughput direct assay: PMID 18614015]